M1 muscarinic receptor (M1R) signaling via the Gq protein pathway
Muscarinic Receptor Antagonism and TRPM3 Activation as Stimulators of Mitochondrial Function and Axonal Repair in Diabetic Sensorimotor Polyneuropathy. Sanjana Chauhan, et al. Int J Mol Sci. 2025 Aug;26(15). PMC12347734, F4

Schematic of M1 muscarinic receptor (M1R) signaling via the Gq protein pathway. When acetylcholine (ACh) binds to M1R, the Gq heterotrimeric protein (α, β, γ) becomes activated, exchanging GDP for GTP on the α-subunit. The activated Gqα then stimulates phospholipase Cβ (PLCβ), which cleaves the membrane lipid phosphatidylinositol 4,5-bisphosphate (PIP2) into two second messengers: inositol 1,4,5-trisphosphate (IP3) and diacylglycerol (DAG). IP3 diffuses through the cytosol and binds to IP3 receptors on the endoplasmic reticulum (ER), triggering Ca2+ ion (Ca2+) release into the cytosol. Increased cytosolic Ca2+, along with DAG, mediate downstream signaling events that lead to various cellular responses. Created with BioRender. Sanjana Chauhan. (2025) https://BioRender.com/akv9wt9 (accessed on 28 May 2025)
